Pathway figure: Ingenuity pathway analysis (IPA) identified critical expression networks containing genes that are significantly correlated with the extent of necrosis in The Cancer Genome Atlas (TCGA) glioblastoma (GBM) samples from all subclasses (A and B)
Paper: The Tumor Microenvironment Strongly Impacts Master Transcriptional Regulators and Gene Expression Class of Glioblastoma. Lee A.D. Cooper, et al. Am J Pathol. 2012 May;180(5):2108-2119. PMC3354586, F3
Candidate Homo sapiens genes, from OCR of the figure and alias matching: STAT3, RNASE2, RNASE1, JMJD6, PLAUR, ZFP36, CD163, CEBPB, TNFAIP3, SLC2A3, KSR2, NPC1, S100A8, ITGAM, RELB

Caption: Ingenuity pathway analysis (IPA) identified critical expression networks containing genes that are significantly correlated with the extent of necrosis in The Cancer Genome Atlas (TCGA) glioblastoma (GBM) samples from all subclasses (A and B). The STAT3 network was among the most closely associated with necrosis (A). The C/EBP gene network was also highly correlated with the extent of necrosis and demonstrates the central importance of IL-6. (B). Gene networks that were differentially expressed between mesenchymal GBMs with high (>15%) and low extent of necrosis (≤15%) included those that were centered around CEBP-β and were strongly associated with upregulated IL-8 signaling (C).
